PCNT: pathway-derived functional interactions
Reactome functional interaction network. Organism: Homo sapiens.

- PCNT acts on [catalysis] RAB8A.
- PCNT is acted on by [activation] CHMP2A, CHMP2B, CHMP3, CHMP4A, CHMP4B, CHMP4C, CHMP6, CHMP7, MVB12A, MVB12B, SEPTIN2, TSG101, UBAP1, VPS28, VPS37A, VPS37B, VPS37C, VPS37D.
- PCNT is acted on by [catalysis, same complex, shared input] PLK1.
- PCNT is acted on by [expression control] E2F4.
- PCNT is functionally linked, without direction, to [same complex, shared input] AHI1, AJUBA, B9D1, B9D2, BORA, C2CD3, CC2D2A, CEP164, CEP83, CEP89, DYNC1H1, DYNC1I1, DYNC1I2, DYNC1LI1, DYNC1LI2, DYNLL1, DYNLL2, FBF1, HDAC6, HMMR, HSF1, HSP90AA1, HSP90AB1, HSPA8, LAMP2, MARK4, MKS1, MZT1, MZT2A, MZT2B, NEDD1, NME7, NPHP1, NPHP4, NUMA1, PRKN, RAB11A, RAB3IP, RPGRIP1L, RPS27A, SCLT1, TCTN1, TCTN2, TCTN3, TMEM216, TMEM67, TPX2, TTBK2, TUBG1, TUBG2, TUBGCP2, TUBGCP3, TUBGCP4, TUBGCP5, TUBGCP6, UBA52, UBB, UBC, UBE2N, UBE2V1, VCP.
- PCNT is functionally linked, without direction, to [same complex] ACTR1A, AKAP9, ALMS1, AURKA, CCP110, CDK1, CDK5RAP2, CEP131, CEP135, CEP152, CEP162, CEP192, CEP250, CEP290, CEP41, CEP43, CEP57, CEP63, CEP70, CEP72, CEP76, CEP78, CEP97, CETN2, CKAP5, CLASP1, CNTRL, CPAP, CSNK1D, CSNK1E, DCTN1, DCTN2, DCTN3, HAUS1, HAUS2, HAUS3, HAUS4, HAUS5, HAUS6, HAUS7, HAUS8, IQCB1, KIF24, MAPRE1, NDE1, NEK2, NINL, ODF2, OFD1, PAFAH1B1, PCM1, PLK4, PPP2R1A, PRKACA, PRKAR2B, SDCCAG8, SFI1, SSNA1, TUBA1A, TUBA4A, TUBB, TUBB4A, TUBB4B, YWHAE, YWHAG.